PI3K/Akt pathway involved in tumorigenesis
ZSTK474, a novel phosphatidylinositol 3-kinase inhibitor identified using the JFCR39 drug discovery system. De-xin Kong, et al. Acta Pharmacol Sin. 2010 Sep;31(9):1189-1197. PMC4002321, Figure 2

PI3K/Akt pathway involved in tumorigenesis. After activation by RTKs or Ras, PI3K catalyzes the phosphorylation of PIP2 to generate PIP3, which activates Akt and PDK. Akt can also be activated by PDK and mTOR complex 2 (mTORC2, rictor-mTOR), other than direct activation by PIP3. By increasing the level of cyclin D1, and reducing the level of Cdk (cyclin dependent kinase) inhibitor p27, Akt promotes the cell cycle progression. Akt also acts to maintain cell survival by phosphorylation of BAD and release of the anti-apoptotic protein Bcl-2. Furthermore, Akt controls cell growth by phosphorylation of the downstream mTOR complex 1 (mTORC1, raptor-mTOR), which promotes translation of mRNAs to synthesize protein via p70S6K-S6 and 4E-BP1-eIF4E pathways. In addition, HIF-1α is up-regulated downstream of mTORC1, and then promotes angiogenesis via enhancing transcription of VEGF. However, the mTORC1/S6K cascade negatively regulates IRS, which leads to a feedback loop. PDK: 3-Phosphoinositide-dependent protein kinase; GSK3: glycogen synthesis kinase 3; FOXO: forkhead; p70S6K: p70S6 kinase; 4E-BP1: 4E-binding protein 1; IRS: insulin receptor substrate; HIF-1α: hypoxia-inducible factor 1α VEGF: vascular endothelial growth factor.

Possible Homo sapiens genes, matched automatically to the figure's text: PTEN, BAD, CCND1, EIF4E
